# CNOT8 (CCR4-NOT transcription complex subunit 8)

Organism: Homo sapiens
Source: CollecTRI2
Regulator class: candidate transcription cofactor
Content: signed links from curated resources and from text mining of abstracts (ExTRI2); counts in brackets are statements of an increase or a decrease

Repressed targets (6):
- CDKN1A (cyclin dependent kinase inhibitor 1A): ExTRI2; PMID 27037025
- CNOT7 (CCR4-NOT transcription complex subunit 7): ExTRI2; PMID 35248544
- EOMES (eomesodermin): ExTRI2; PMID 27037025
- MSMB (microseminoprotein beta): ExTRI2, TRRUST; PMID 15937477, 19605561
- MYOD1 (myogenic differentiation 1): ExTRI2; PMID 22955276
- PMP22 (peripheral myelin protein 22): ExTRI2, TRRUST; PMID 15937477, 19605561

Targets with no sign in the literature, given a negative sign by the database's default rules (3):
- IGFBP5 (insulin like growth factor binding protein 5): ExTRI2; PMID 21233283
- CALM1 (calmodulin 1): ExTRI2; PMID 29467422
- GUCA1A (guanylate cyclase activator 1A): ExTRI2; PMID 28785759
